Ortholog: paired mesoderm homeobox protein 2
KEGG ortholog K09330
Symbol: PHOX2, PMX2

Diseases:
* Neuroblastoma (H00043)
* Congenital fibrosis of the extraocular muscles (H00838)
* Congenital central hypoventilation syndrome (H00916)

Functional classification:
* KEGG Orthology (KO) > Brite Hierarchies > Protein families: genetic information processing > Transcription factors
* Transcription factors > Eukaryotic type > Helix-turn-helix > Homeo domain Paired-related

Genes in model organisms:
* Homo sapiens (human): PHOX2A, PHOX2B
* Mus musculus (house mouse): Phox2a, Phox2b
* Caenorhabditis elegans (nematode): ceh-17
* Rattus norvegicus (rat): Phox2a, Phox2b
* Danio rerio (zebrafish): phox2a, phox2bb

References:
* Johnson KR et al. Mapping of the ARIX homeodomain gene to mouse chromosome 7 and human chromosome 11q13. Genomics 33:527-31 (1996) PMID:8661014
* Yokoyama M et al. Identification and cloning of neuroblastoma-specific and nerve tissue-specific genes through compiled expression profiles. DNA Res 3:311-20 (1996) PMID:9039501
* Sasaki A et al. Molecular analysis of congenital central hypoventilation syndrome. Hum Genet 114:22-6 (2003) doi:10.1007/s00439-003-1036-z
